Control of perineural and cortex glia proliferation in the Drosophila larval brain
Concerted control of gliogenesis by InR/TOR and FGF signalling in the Drosophila post-embryonic brain. Amélie Avet-Rochex, et al. Development. 2012 Aug 1;139(15):2763-2772. PMC3392704, F8

A model for the control of perineural and cortex glia proliferation in the Drosophila larval brain. (A) Pyr is expressed by perineural glia to activate FGF signalling in adjacent glia and acts in parallel to InR/TOR signalling (activated by the expression of Dilp6). These two pathways act synergistically to generate the correct complement of perineural glia. (B) Cortex glia proliferation is controlled by FGF signalling through FGFR (Htl) and the Ras/MAPK pathway. Pyr expression is required from both glia (green) and neurons (blue) and acts non-cell-autonomously. Neuronal Pyr expression activates the FGFR on adjacent cortex glia, thereby coordinating neurogenesis and glial proliferation. InR is also partially required in cortex glia and is likely to signal through the Ras/MAPK pathway.

Automatic matches of the figure's words to Drosophila melanogaster gene names (unchecked): pyr, tor, mTor, ras, InR
